Proposed biosynthetic pathway for pyrophen
Biosynthesis of Amino Acid-Derived α-Pyrones by an NRPS-NRPKS Hybrid Megasynthetase in Fungi . Yi Tang, et al. J Nat Prod. ;83(3):593-600. PMC7166049, F6
